Fignl1 (MGI:MGI:1890648)
GO-CAM causal activity model. Organism: Mus musculus.

Annotated activities:
- Fignl1 acts causally upstream of or within negative regulation of intrinsic apoptotic signaling pathway [mutant phenotype: PMID 20886204]